Serotonin
Macaca mulatta, Comparative Toxicogenomics Database, MeSH D012701

Serotonin results in increased activity of protein:
- TAAR1 (PMID 17234900)

Interactions in context:
- SLC6A4 protein affects the transport of Serotonin (PMID 11223167)
